Pathway: L-leucine biosynthesis
Organism: Clostridium acetobutylicum (strain ATCC 824 / DSM 792 / JCM 1419 / IAM 19013 / LMG 5710 / NBRC 13948 / NRRL B-527 / VKM B-1787 / 2291 / W)

Class: Amino-acid biosynthesis

Sub-pathway: L-leucine from 3-methyl-2-oxobutanoate
Step 1 of 4: 2-isopropylmalate synthase, gene leuA (CA_C0273), UniProt Q97MC5, EC 2.3.3.13
  3-methyl-2-oxobutanoate + acetyl-CoA + H2O = (2S)-2-isopropylmalate + CoA + H(+) [RHEA:21524]
  Cofactors: Mg(2+)
  Location: Cytoplasm
  Evidence for the pathway: by sequence model
Step 2 of 4: 3-isopropylmalate dehydratase large subunit, gene leuC (CA_C3173), UniProt Q97EE0, EC 4.2.1.33
  (2R,3S)-3-isopropylmalate = (2S)-2-isopropylmalate [RHEA:32287]
  Cofactors: [4Fe-4S] cluster
  Function: Catalyzes the isomerization between 2-isopropylmalate and 3-isopropylmalate, via the formation of 2-isopropylmaleate.
  Evidence for the pathway: by sequence model
Step 2 of 4: 3-isopropylmalate dehydratase small subunit, gene leuD (CA_C3172), UniProt Q97EE1, EC 4.2.1.33
  (2R,3S)-3-isopropylmalate = (2S)-2-isopropylmalate [RHEA:32287]
Step 3 of 4: 3-isopropylmalate dehydrogenase, gene leuB (CA_C3171), UniProt Q97EE2, EC 1.1.1.85
  (2R,3S)-3-isopropylmalate + NAD(+) = 4-methyl-2-oxopentanoate + CO2 + NADH [RHEA:32271]
  Cofactors: Mg(2+), Mn(2+)
  Location: Cytoplasm
  Function: Catalyzes the oxidation of 3-carboxy-2-hydroxy-4-methylpentanoate (3-isopropylmalate) to 3-carboxy-4-methyl-2-oxopentanoate. The product decarboxylates to 4-methyl-2 oxopentanoate.
  Evidence for the pathway: by sequence model
